A mathematical model


Rules and equations
- d(D)/dt = k_on * R_off + f_prime * A_1 + g * A_2 - (k_off + f) * D
- d(A_1)/dt = f * D + h_prime * A_2 - (f_prime + h) * A_1
- d(A_2)/dt = h * A_1 - (h_prime + g) * A_2
- R_off = R_T - (D + A_1 + A_2)
- lambda_off = R_off / R_T
- lambda_on = (D + A_1 + A_2) / R_T
- lambda_D = D / R_T
- lambda_A_1 = A_1 / R_T
- lambda_A_2 = A_2 / R_T
- lambda_A2_cyc = A_2 / (D + A_1 + A_2)
- Ca = Ca_50 * 100
- Ca_50 = k_Ca_off / k_Ca_on
- F = 1 / (1 + (Ca / Ca_50)^(-n_H))
- k_u_on = k_0_on + (k_Ca_on - k_0_on) * Ca / (Ca_50 + Ca)
- k_u_off = k_0_off + (k_Ca_off - k_0_off) * Ca / (Ca_50 + Ca)
- k_w_on = k_u_on * (1 + lambda_on * (u - 1))^2
- k_w_off = k_u_off * (u - lambda_on * (u - 1))^2
- f = f_0 * (1 + lambda_A_2 * (exp(v - 1) - 1))^2
- f_prime = f_prime_0 * (1 + lambda_A_2 * (exp(-(v - 1)) - 1))^2
- k_on = k_w_on * (1 + lambda_A_2 * (exp(w - 1) - 1))^2
- k_off = k_w_off * (1 + lambda_A_2 * (exp(-(w - 1)) - 1))^2

Parameters
R_T = 1; D = 0; A_1 = 0; A_2 = 0; k_0_on = 0 per second; k_0_off = 100 per second; k_Ca_on = 120 per second; k_Ca_off = 50 per second; f_0 = 50 per second; f_prime_0 = 400 per second; h = 8 per second; h_prime = 6 per second
g = 4 per second; n_H = 1; u = 1; w = 1; v = 1

This is Razumova2000_MyofilamentContractileBehaviour (BioModels MODEL7909395757).

Publication: PMID 10827989

This a model from the article:
Different myofilament nearest-neighbor interactions have distinctive effects on contractile behavior.
Razumova MV, Bukatina AE, Campbell KB. Biophys J. 2000;78(6):3120-37 10827989 ,
Abstract:
Cooperativity in contractile behavior of myofilament systems almost assuredly arises because of interactions between neighboring sites. These interactions may be of different kinds. Tropomyosin thin-filament regulatory units may have neighbors in steric blocking positions (off) or steric permissive positions (on). The position of these neighbors influence the tendency for the regulatory unit to assume the on or off state. Likewise, the tendency of a myosin cross-bridge to achieve a force-bearing state may be influenced by whether neighboring cross-bridges are in force-bearing states. Also, a cross-bridge in the force-bearing state may influence the tendency of a regulatory unit to enter the on state. We used a mathematical model to examine the influence of each of these three kinds of neighbor interactions on the steady-state force-pCa relation and on the dynamic force redevelopment process. Each neighbor interaction was unique in its effects on maximal Ca(2+)-activated force, position, and symmetry of the force-pCa curve and on the Hill coefficient. Also, each neighbor interaction had a distinctive effect on the time course of force development as assessed by its rate coefficient, k(dev). These diverse effects suggest that variations in all three kinds of nearest-neighbor interactions may be responsible for a wide variety of currently unexplained observations of myofilament contractile behavior.
This model was taken from the CellML repository and automatically converted to SBML.
The original model was: razumova, bukatina, campbell. (2000) - version03
The original CellML model was created by:
Nunns, Geoffrey, Rogan
The University of Auckland
Auckland Bioengineering Institute